Ortholog: [histone H4]-lysine20 N-trimethyltransferase
KEGG ortholog K24407
Symbol: SET9
EC: 2.1.1.372

Reactions catalysed
Protein lysine + S-Adenosyl-L-methionine <=> Protein N6-methyl-L-lysine + S-Adenosyl-L-homocysteine (R03875)
S-Adenosyl-L-methionine + Protein N6-methyl-L-lysine <=> S-Adenosyl-L-homocysteine + Protein N6,N6-dimethyl-L-lysine (R04866)
S-Adenosyl-L-methionine + Protein N6,N6-dimethyl-L-lysine <=> S-Adenosyl-L-homocysteine + Protein N6,N6,N6-trimethyl-L-lysine (R04867)

Pathways
Lysine degradation (map00310)
Metabolic pathways (map01100)

Functional classification
KEGG Orthology (KO) > Brite Hierarchies > Protein families: genetic information processing > Chromosome and associated proteins
Enzymes > 2. Transferases > 2.1  Transferring one-carbon groups > 2.1.1  Methyltransferases > 2.1.1.372  [histone H4]-lysine20 N-trimethyltransferase
Chromosome and associated proteins > Eukaryotic type > Histone modification proteins > HMTs (histone methyltransferases) > HKMTs (histone lysine methyltransferases)

Genes in model organisms
Schizosaccharomyces pombe (fission yeast): set9

Cross-references
COG: COG2940
GO: 0042799

References
Sanders SL et al. Methylation of histone H4 lysine 20 controls recruitment of Crb2 to sites of DNA damage. Cell 119:603-14 (2004) doi:10.1016/j.cell.2004.11.009
